Regulon: XylR regulon
Organism: Agrobacterium tumefaciens str. C58 (Cereon)
Source: RegPrecise 3
Regulator type: Transcription factor
Regulation mode: repressor
Size: 4 genes in 2 operons
Method: comparative genomics reconstruction; positions are relative to the first gene's start codon
Biological process: Xylose utilization
Effector: Xylose
Regulator family: ROK
Regulator locus tag: Atu3577
Regulog: XylR - Rhizobiales

Regulated operons:
- xylR. Site: ATTTTCTCGACAGTCGAGAAAAT at -148 (score 5.4). Genes: xylR (Atu3577): Xylose repressor XylR, ROK family.
- xylF-xylH-xylG. Site: ATTTTCTCGACTGTCGAGAAAAT at -107 (score 5.4). Genes: xylF (Atu3576): Xylose ABC transporter, periplasmic xylose-binding protein XylF; xylH (Atu3575): Xylose ABC transporter, permease protein XylH; xylG (Atu3574): Xylose ABC transporter, ATP-binding protein XylG.
